1,4-dihydroxy-2-naphthoate biosynthesis in Lysinibacillus sphaericus (strain C3-41)

Class: Quinol/quinone metabolism

Sub-pathway: 1,4-dihydroxy-2-naphthoate from chorismate
Step 2 of 7: 2-succinyl-5-enolpyruvyl-6-hydroxy-3-cyclohexene-1-carboxylate synthase, gene menD (Bsph_4277), UniProt B1HY21, EC 2.2.1.9
  isochorismate + 2-oxoglutarate + H(+) = 5-enolpyruvoyl-6-hydroxy-2-succinyl-cyclohex-3-ene-1-carboxylate + CO2 [RHEA:25593]
  Cofactors: Mg(2+), Mn(2+), thiamine diphosphate
  Evidence for the pathway: by sequence model
